# CNOT7
Organism: Homo sapiens
Identifier: Q9UIV1
Protein name: CCR4-NOT transcription complex subunit 7

Regulation collected from pathway and interaction resources:
- CDK1 (Cyclin-dependent kinase 1) acts on CNOT7 [HPRD, PhosphoPoint, SPIKE; PMID 10602502, 16189514]
- CDK2 (Cyclin-dependent kinase 2) acts on CNOT7 [HPRD, PhosphoPoint, SPIKE; PMID 10602502, 16189514]
- CDK4 (Cyclin-dependent kinase 4) acts on CNOT7 [HPRD, PhosphoPoint, SPIKE; PMID 10602502, 16189514]
- CDK6 (Cyclin-dependent kinase 6) acts on CNOT7 [HPRD, PhosphoPoint, SPIKE; PMID 10602502, 16713569]
- Binding partners, no direction known: BTG1 [HINT, HPRD, IntAct, Lit-BM-17; PMID 11136725, 30217970, 9820826, 11429045, 21900206, 27107012]; BTG2 [HINT, HPRD, HuRI, IntAct; PMID 11136725, 11429045, 9712883, 25416956, 32296183]; CNOT1 [HINT, IntAct; PMID 21278420, 22977175, 26496610, 33961781, 34923703]; CNOT6 [HINT, HPRD, IntAct; PMID 10637334, 11747467, 33961781, 34038562]; CNOT6L [HINT, HuRI, IntAct; PMID 17452450, 21984185, 33961781, 34923703, 32296183]; IKBKG [InnateDB, Lit-BM-17; PMID 20098747]; TOB1 [HINT, HPRD, IntAct, Lit-BM-17, SPIKE; PMID 10602502, 19276069, 20595394, 21336257, 33961781, 11429045, 18056425, 18377426, 31515488, 26186194]; TOB2 [HINT, HPRD, HuRI, IntAct, Lit-BM-17; PMID 10602502, 11429045, 33961781, 25416956, 32296183, 26186194]

Intercellular roles and location: intracellular